SCF(TIR1) ubiquitin ligase complex, variant CUL1-RBX1A-ASK15
Organism: Arabidopsis thaliana
Complex Portal accession: CPX-1528
Also called: CRL1 complex; Cullin-RING Ligase 1 complex; Cullin-RING ubiquitin Ligase 1 complex; Cullin-Really Interesting New Gene E3 Ligase 1; Cullin-RING E3 ubiquitin ligase 1; SCF-TIR1 ubiquitin-ligase complex
Assembly: Heterotetramer

SCF-TIR1 is a member of the SCF (Skp1-Cullin-F-box) E3 ubiquitin ligase family, which catalyse the last step of ubiquitination cascade, promoting transfer of ubiquitin from an E2 enzyme to form a covalent bond with a substrate lysine. It perceives auxin signal and degrades Aux/IAA transcription repressors.

Properties: CUL1 is elongated and functions as a scaffold in the complex. ASK15 binds to the N-terminal region of CUL1 and acts as an adapter recruiting the F-box protein TIR1 which binds to indole-3-acetic acid (IAA) and the substrate, Aux/IAA transcription repressors. RBX1A binds to the C-terminal cullin-homology domain of CUL1 and recruits E2 enzyme. The leucine-rich repeat domain of TIR1 contains an inositol hexakisphosphate co-factor and recognizes auxin and the Aux/IAA polypeptide substrate through a single surface pocket. Anchored to the base of the TIR1 pocket, auxin binds to a partially promiscuous site. Docked on top of auxin, the Aux/IAA substrate peptide occupies the rest of the TIR1 pocket and completely encloses the hormone-binding site. By filling in a hydrophobic cavity at the protein interface, auxin enhances the TIR1-substrate interactions by acting as a molecular glue.

Gene Ontology: response to auxin (GO:0009733); SCF ubiquitin ligase complex (GO:0019005); auxin-activated signaling pathway (GO:0009734)

Components:
- myo-inositol hexakisphosphate (CHEBI:17401), 1 copy
- zinc(2+) (CHEBI:29105), 3 copies
- ASK15 (SKP1-like protein 15, UniProt Q1PEL7), 1 copy
- TIR1 (Protein TRANSPORT INHIBITOR RESPONSE 1, UniProt Q570C0), 1 copy
- RBX1A (RING-box protein 1a, UniProt Q940X7), 1 copy
- CUL1 (Cullin-1, UniProt Q94AH6), 1 copy

Ligands: indole-3-acetic acid (IAA) (CHEBI:16411)
EC: 2.3.2.27
Evidence: biological system reconstruction evidence based on inference from background scientific knowledge used in manual assertion (ECO:0005547)
References: PMID 17410169, PMID 21554755